# Isoniazid glucuronate sodium (JAN)
KEGG drug D09773

Properties
- Formula: C12H14N3O7. 2H2O. Na
- Exact mass: 371.0941
- Mol weight: 371.28

Efficacy
- Antibacterial (tuberculostatic)

Targets
- enoyl-[acyl-carrier-protein] reductase (NADH)

Class
- Antibacterial
- DG01966  Antitubercular
- Neuropsychiatric agent
- DG01568  MAO inhibitor
- DG01519  Non-selective monoamine oxidase inhibitor

Classification
- Anatomical Therapeutic Chemical (ATC) classification > J ANTIINFECTIVES FOR SYSTEMIC USE > J04 ANTIMYCOBACTERIALS > J04A DRUGS FOR TREATMENT OF TUBERCULOSIS > J04AC Hydrazides > J04AC01 Isoniazid
- Drug groups > Antibacterial > DG01966  Antitubercular > DG00642  Isoniazid
- Drug groups > Neuropsychiatric agent > DG01568  MAO inhibitor > DG01519  Non-selective monoamine oxidase inhibitor > DG00642  Isoniazid
- Antimicrobials > Antibacterials > Other antibacterials > Mycolic acid biosynthesis inhibitor

Comment
- ATC code: J04AC01
- Chemical structure group: DG00642
- Product (DG00642): D00346<JP/US>

Cross-references
- PubChem: 124490513
- LigandBox: D09773
